PathWhiz transport with no transporter recorded (Arabidopsis thaliana)

PE(18:3(9Z,12Z,15Z)/22:1(13Z)): Endoplasmic Reticulum => Cytoplasm
PE-NMe(18:3(9Z,12Z,15Z)/22:1(13Z)): Cytoplasm => Endoplasmic Reticulum
PE-NMe2(18:3(9Z,12Z,15Z)/22:1(13Z)): Cytoplasm => Endoplasmic Reticulum
PC(18:3(9Z,12Z,15Z)/22:1(13Z)): Endoplasmic Reticulum => Cytoplasm
PE(20:0/20:0): Endoplasmic Reticulum => Cytoplasm
PE-NMe(20:0/20:0): Cytoplasm => Endoplasmic Reticulum
PE-NMe2(20:0/20:0): Cytoplasm => Endoplasmic Reticulum
PC(20:0/20:0): Endoplasmic Reticulum => Cytoplasm
PE(20:0/20:1(11Z)): Endoplasmic Reticulum => Cytoplasm
PE-NMe(20:0/20:1(11Z)): Cytoplasm => Endoplasmic Reticulum
PE-NMe2(20:0/20:1(11Z)): Cytoplasm => Endoplasmic Reticulum
PC(20:0/20:1(11Z)): Endoplasmic Reticulum => Cytoplasm
PE(20:0/20:1(13Z)): Endoplasmic Reticulum => Cytoplasm
PE-NMe(20:0/20:1(13Z)): Cytoplasm => Endoplasmic Reticulum
PE-NMe2(20:0/20:1(13Z)): Cytoplasm => Endoplasmic Reticulum
PC(20:0/20:1(13Z)): Endoplasmic Reticulum => Cytoplasm
PE(20:0/22:0): Endoplasmic Reticulum => Cytoplasm
PE-NMe(20:0/22:0): Cytoplasm => Endoplasmic Reticulum
PE-NMe2(20:0/22:0): Cytoplasm => Endoplasmic Reticulum
PC(20:0/22:0): Endoplasmic Reticulum => Cytoplasm
PE(20:0/22:1(13Z)): Endoplasmic Reticulum => Cytoplasm
PE-NMe(20:0/22:1(13Z)): Cytoplasm => Endoplasmic Reticulum
PE-NMe2(20:0/22:1(13Z)): Cytoplasm => Endoplasmic Reticulum
PC(20:0/22:1(13Z)): Endoplasmic Reticulum => Cytoplasm
PE(20:1(11Z)/20:1(11Z)): Endoplasmic Reticulum => Cytoplasm
PE-NMe(20:1(11Z)/20:1(11Z)): Cytoplasm => Endoplasmic Reticulum
PE-NMe2(20:1(11Z)/20:1(11Z)): Cytoplasm => Endoplasmic Reticulum
PC(20:1(11Z)/20:1(11Z)): Endoplasmic Reticulum => Cytoplasm
PE(20:1(11Z)/20:1(13Z)): Endoplasmic Reticulum => Cytoplasm
PE-NMe(20:1(11Z)/20:1(13Z)): Cytoplasm => Endoplasmic Reticulum
PE-NMe2(20:1(11Z)/20:1(13Z)): Cytoplasm => Endoplasmic Reticulum
PC(20:1(11Z)/20:1(13Z)): Endoplasmic Reticulum => Cytoplasm
PE(20:1(11Z)/22:0): Endoplasmic Reticulum => Cytoplasm
PE-NMe(20:1(11Z)/22:0): Cytoplasm => Endoplasmic Reticulum
PE-NMe2(20:1(11Z)/22:0): Cytoplasm => Endoplasmic Reticulum
PC(20:1(11Z)/22:0): Endoplasmic Reticulum => Cytoplasm
PE(20:1(11Z)/22:1(13Z)): Endoplasmic Reticulum => Cytoplasm
PE-NMe(20:1(11Z)/22:1(13Z)): Cytoplasm => Endoplasmic Reticulum
PE-NMe2(20:1(11Z)/22:1(13Z)): Cytoplasm => Endoplasmic Reticulum
PC(20:1(11Z)/22:1(13Z)): Endoplasmic Reticulum => Cytoplasm
PE(20:1(13Z)/20:1(13Z)): Endoplasmic Reticulum => Cytoplasm
PE-NMe(20:1(13Z)/20:1(13Z)): Cytoplasm => Endoplasmic Reticulum
PE-NMe2(20:1(13Z)/20:1(13Z)): Cytoplasm => Endoplasmic Reticulum
PC(20:1(13Z)/20:1(13Z)): Endoplasmic Reticulum => Cytoplasm
PE(20:1(13Z)/22:0): Endoplasmic Reticulum => Cytoplasm
PE-NMe(20:1(13Z)/22:0): Cytoplasm => Endoplasmic Reticulum
PE-NMe2(20:1(13Z)/22:0): Cytoplasm => Endoplasmic Reticulum
PC(20:1(13Z)/22:0): Endoplasmic Reticulum => Cytoplasm
PE(20:1(13Z)/22:1(13Z)): Endoplasmic Reticulum => Cytoplasm
PE-NMe(20:1(13Z)/22:1(13Z)): Cytoplasm => Endoplasmic Reticulum
PE-NMe2(20:1(13Z)/22:1(13Z)): Cytoplasm => Endoplasmic Reticulum
PC(20:1(13Z)/22:1(13Z)): Endoplasmic Reticulum => Cytoplasm
PE(22:0/22:0): Endoplasmic Reticulum => Cytoplasm
PE-NMe(22:0/22:0): Cytoplasm => Endoplasmic Reticulum
PE-NMe2(22:0/22:0): Cytoplasm => Endoplasmic Reticulum
PC(22:0/22:0): Endoplasmic Reticulum => Cytoplasm
PE(22:0/22:1(13Z)): Endoplasmic Reticulum => Cytoplasm
PE-NMe(22:0/22:1(13Z)): Cytoplasm => Endoplasmic Reticulum
PE-NMe2(22:0/22:1(13Z)): Cytoplasm => Endoplasmic Reticulum
PC(22:0/22:1(13Z)): Endoplasmic Reticulum => Cytoplasm
PE(22:1(13Z)/22:1(13Z)): Endoplasmic Reticulum => Cytoplasm
PE-NMe(22:1(13Z)/22:1(13Z)): Cytoplasm => Endoplasmic Reticulum
PE-NMe2(22:1(13Z)/22:1(13Z)): Cytoplasm => Endoplasmic Reticulum
PC(22:1(13Z)/22:1(13Z)): Endoplasmic Reticulum => Cytoplasm
Glycerol 3-phosphate: Cytosol => Endoplasmic Reticulum
PE(16:0/16:0): Endoplasmic Reticulum => Cytosol
an L-1-Phosphatidylethanolamine: Endoplasmic Reticulum => Cytosol
PE(16:0/18:0): Endoplasmic Reticulum => Cytosol
PE(16:0/18:1(9Z)): Endoplasmic Reticulum => Cytosol
PE(16:0/18:1(11Z)): Endoplasmic Reticulum => Cytosol
PE(16:0/18:2(9Z,12Z)): Endoplasmic Reticulum => Cytosol
PE(16:0/18:3(6Z,9Z,12Z)): Endoplasmic Reticulum => Cytosol
PE(16:0/18:3(9Z,12Z,15Z)): Endoplasmic Reticulum => Cytosol
PE(16:0/20:0): Endoplasmic Reticulum => Cytosol
PE(16:0/20:1(11Z)): Endoplasmic Reticulum => Cytosol
PE(16:0/20:1(13Z)): Endoplasmic Reticulum => Cytosol
PE(16:0/22:0): Endoplasmic Reticulum => Cytosol
PE(16:0/22:1(13Z)): Endoplasmic Reticulum => Cytosol
PE(18:0/18:0): Endoplasmic Reticulum => Cytosol
PE(18:0/18:1(9Z)): Endoplasmic Reticulum => Cytosol
PE(18:0/18:1(11Z)): Endoplasmic Reticulum => Cytosol
PE(18:0/18:2(9Z,12Z)): Endoplasmic Reticulum => Cytosol
PE(18:0/18:3(6Z,9Z,12Z)): Endoplasmic Reticulum => Cytosol
PE(18:0/18:3(9Z,12Z,15Z)): Endoplasmic Reticulum => Cytosol
PE(18:0/20:0): Endoplasmic Reticulum => Cytosol
PE(18:0/20:1(11Z)): Endoplasmic Reticulum => Cytosol
PE(18:0/20:1(13Z)): Endoplasmic Reticulum => Cytosol
PE(18:0/22:0): Endoplasmic Reticulum => Cytosol
PE(18:0/22:1(13Z)): Endoplasmic Reticulum => Cytosol
PE(18:1(9Z)/18:1(9Z)): Endoplasmic Reticulum => Cytosol
PE(18:1(9Z)/18:1(11Z)): Endoplasmic Reticulum => Cytosol
PE(18:1(9Z)/18:2(9Z,12Z)): Endoplasmic Reticulum => Cytosol
PE(18:1(9Z)/18:3(6Z,9Z,12Z)): Endoplasmic Reticulum => Cytosol
PE(18:1(9Z)/18:3(9Z,12Z,15Z)): Endoplasmic Reticulum => Cytosol
PE(18:1(9Z)/20:0): Endoplasmic Reticulum => Cytosol
PE(18:1(9Z)/20:1(11Z)): Endoplasmic Reticulum => Cytosol
PE(18:1(9Z)/20:1(13Z)): Endoplasmic Reticulum => Cytosol
PE(18:1(9Z)/22:0): Endoplasmic Reticulum => Cytosol
PE(18:1(9Z)/22:1(13Z)): Endoplasmic Reticulum => Cytosol
PE(18:1(11Z)/18:1(11Z)): Endoplasmic Reticulum => Cytosol
PE(18:1(11Z)/18:2(9Z,12Z)): Endoplasmic Reticulum => Cytosol
PE(18:1(11Z)/18:3(6Z,9Z,12Z)): Endoplasmic Reticulum => Cytosol
PE(18:1(11Z)/18:3(9Z,12Z,15Z)): Endoplasmic Reticulum => Cytosol
PE(18:1(11Z)/20:0): Endoplasmic Reticulum => Cytosol
PE(18:1(11Z)/20:1(11Z)): Endoplasmic Reticulum => Cytosol
PE(18:1(11Z)/20:1(13Z)): Endoplasmic Reticulum => Cytosol
PE(18:1(11Z)/22:0): Endoplasmic Reticulum => Cytosol
PE(18:1(11Z)/22:1(13Z)): Endoplasmic Reticulum => Cytosol
PE(18:2(9Z,12Z)/18:2(9Z,12Z)): Endoplasmic Reticulum => Cytosol
PE(18:2(9Z,12Z)/18:3(6Z,9Z,12Z)): Endoplasmic Reticulum => Cytosol
PE(18:2(9Z,12Z)/18:3(9Z,12Z,15Z)): Endoplasmic Reticulum => Cytosol
PE(18:2(9Z,12Z)/20:0): Endoplasmic Reticulum => Cytosol
PE(18:2(9Z,12Z)/20:1(11Z)): Endoplasmic Reticulum => Cytosol
PE(18:2(9Z,12Z)/20:1(13Z)): Endoplasmic Reticulum => Cytosol
PE(18:2(9Z,12Z)/22:0): Endoplasmic Reticulum => Cytosol
PE(18:2(9Z,12Z)/22:1(13Z)): Endoplasmic Reticulum => Cytosol
PE(18:3(6Z,9Z,12Z)/18:3(6Z,9Z,12Z)): Endoplasmic Reticulum => Cytosol
PE(18:3(6Z,9Z,12Z)/18:3(9Z,12Z,15Z)): Endoplasmic Reticulum => Cytosol
PE(18:3(6Z,9Z,12Z)/20:0): Endoplasmic Reticulum => Cytosol
PE(18:3(6Z,9Z,12Z)/20:1(11Z)): Endoplasmic Reticulum => Cytosol
PE(18:3(6Z,9Z,12Z)/20:1(13Z)): Endoplasmic Reticulum => Cytosol
PE(18:3(6Z,9Z,12Z)/22:0): Endoplasmic Reticulum => Cytosol
PE(18:3(6Z,9Z,12Z)/22:1(13Z)): Endoplasmic Reticulum => Cytosol
PE(18:3(9Z,12Z,15Z)/18:3(9Z,12Z,15Z)): Endoplasmic Reticulum => Cytosol
PE(18:3(9Z,12Z,15Z)/20:0): Endoplasmic Reticulum => Cytosol
PE(18:3(9Z,12Z,15Z)/20:1(11Z)): Endoplasmic Reticulum => Cytosol
PE(18:3(9Z,12Z,15Z)/20:1(13Z)): Endoplasmic Reticulum => Cytosol
PE(18:3(9Z,12Z,15Z)/22:0): Endoplasmic Reticulum => Cytosol
PE(18:3(9Z,12Z,15Z)/22:1(13Z)): Endoplasmic Reticulum => Cytosol
PE(20:0/20:0): Endoplasmic Reticulum => Cytosol
PE(20:0/20:1(11Z)): Endoplasmic Reticulum => Cytosol
PE(20:0/20:1(13Z)): Endoplasmic Reticulum => Cytosol
PE(20:0/22:0): Endoplasmic Reticulum => Cytosol
PE(20:0/22:1(13Z)): Endoplasmic Reticulum => Cytosol
PE(20:1(11Z)/20:1(11Z)): Endoplasmic Reticulum => Cytosol
PE(20:1(11Z)/20:1(13Z)): Endoplasmic Reticulum => Cytosol
PE(20:1(11Z)/22:0): Endoplasmic Reticulum => Cytosol
PE(20:1(11Z)/22:1(13Z)): Endoplasmic Reticulum => Cytosol